Pathway figure: Model showing the role of AKAP-Lbc in the regulation of cardiac hypertrophy, through the PKD-HDAC5-MEF2 signaling pathway
Paper: AKAP-Lbc mobilizes a cardiac hypertrophy signaling pathway. Graeme K. Carnegie, et al. Mol Cell. ;32(2):169-179. PMC3169907, Figure 7
Text mining of the figure suggests these Homo sapiens genes: PRKCD, PRKCE, PRKACG, MEF2A, MEF2C, MEF2B, PRKACB, PRKCB, HDAC5, PRKAR1A, PRKCA, AKAP13, PRKD3, PRKD1, YWHAQ, PRKCH, PRKACA, PRKAR2A, PRKAR2B, PRKCZ, PRKCI, PRKCG, MEF2D, PRKAR1B, PRKCQ
